MNXR199560: glucoside 3-dehydrogenase (acceptor)

Reaction: lactose (MNXM1104432) + Acceptor (MNXM8975) = 3'-ketolactose (MNXM1104439) + a reduced two electron carrier (MNXM36)
Not balanced or not checked.
Compounds:
- lactose (MNXM1104432; chebi:17716), C12H22O11, charge 0, SMILES OC[C@H]1O[C@@H](O[C@H]2[C@H](O)[C@@H](O)C(O)O[C@@H]2CO)[C@H](O)[C@@H](O)[C@H]1O
- Acceptor (MNXM8975; keggC:C00028)
- 3'-ketolactose (MNXM1104439; chebi:27571), C12H20O11, charge 0, SMILES O=C1[C@@H](O)[C@H](O[C@H]2[C@H](O)[C@@H](O)[C@H](O)O[C@@H]2CO)O[C@H](CO)[C@@H]1O
- a reduced two electron carrier (MNXM36; metacycM:Donor-H2), H4*, charge 0, SMILES [H][*]([H])([H])[H]
EC numbers: 1.1.99.13 (glucoside 3-dehydrogenase (acceptor))

The same reaction in each source database:
- MetaCyc RXN-22811: lactose + an oxidized electron carrier => 3'-dehydrolactose + a reduced two electron carrier
